Caption: Taxol biosynthetic pathway from geranylgeranyl diphosphate, showing carbon positions. Enzymes in red are not yet characterized and steps in red dotted arrows are not yet fully elucidated. Blue arrows—genes encoding putative PCL and T2′αH were recently isolated, though not yet applied in metabolic engineering designs. Enzyme abbreviations: TXS, taxadiene synthase; T5αH, taxane-5α-hydroxylase; TAT, taxane-5α-ol-O-acetyltransferase; T10βH, taxane-10β-hydroxylase; T13αH, taxane-13α-hydroxylase; T1βH, taxane 1β-hydroxylase; T9αH, taxane 9α-hydroxylase; T9αO, taxane 9α-dioxygenase; T2αH, taxane 2α-hydroxylase; T7βH, taxane 7β-hydroxylase; C4-C20, C4-C20 epoxidase; TBT, taxane-2α-O-benzoyl transferase; DBAT, 10-deacetylbaccatin III-10-O-acetyltransferase; PAM, phenylalanine aminomutase; PCL, phenylalanine-CoA ligase; BAPT, C-13 phenylpropanoyl-CoA transferase; T2′αH, taxane 2′α-hydroxylase; DBTNBT, Debenzoyl taxol N-benzoyl transferase. Products of T5aH—OCT, 5(12)-oxa-3 (11)-cyclotaxane and iso-OCT, 5(13)-oxa-3(11)-cyclotaxane, ACT, acyl-CoA transferase.
Paper: Recent Advances in Metabolic Engineering, Protein Engineering, and Transcriptome-Guided Insights Toward Synthetic Production of Taxol. Ishmael Mutanda, et al. Front Bioeng Biotechnol. 2021;9:632269. PMC7892896, F1
Pathway figure: Taxol biosynthetic pathway from geranylgeranyl diphosphate, showing carbon positions
